Olfr818 (MGI:MGI:3030652)
GO-CAM causal activity model. Organism: Mus musculus.

Annotated activities:
- Or6c219 acts causally upstream of or within G protein-coupled receptor signaling pathway [PMID 14611657]
- Or6c219 acts causally upstream of or within sensory perception of smell [PMID 14611657]
- Or6c219 has olfactory receptor activity [PMID 14611657]
Other statements:
- Or6c219 (located in membrane) [PMID 14611657]